EC 2.7.1.21: thymidine kinase (BRENDA) (part 1 of 8)
Reaction: ATP + thymidine = ADP + dTMP
Class: Transferases > Transferring phosphorus-containing groups > Phosphotransferases with an alcohol group as acceptor
Synonyms: 2'-deoxythymidine kinase, ATP-thymidine 5'-phosphotransferase, beta-thymidine kinase-1, beta-thymidine kinase-2, calmodulin-binding protein, CaM-binding protein, CaMBP, CHV-TK, dThd kinase-1, dThd kinase-2, EC 2.7.1.75, EHV4-TK, FHV-TK, HSV-1 TK, HSV1-TK, kinase, deoxythymidine (phosphorylating), kinase, thymidine (phosphorylating), LMJF_21_1210, mitochondrial thymidine kinase, More, Mt-TK, TdR kinase, ThyB, thymidine kinase, thymidine kinase 1, thymidine kinase 2, thymidine kinase 2, mitochondrial, thymidine kinase I, thymidine kinase-1, thymidine kinase-2, thymidylate kinase, TK, TK-1, TK-2, TK1, TK1a, TK1b, TK2, type 1 thymidine kinase, type II thymidine kinase 1, UL23, VVTK
BRENDA pathways: purine metabolism; pyrimidine metabolism; vitamin B1 metabolism
KEGG pathways: Drug metabolism - other enzymes; Purine metabolism; Pyrimidine metabolism; Thiamine metabolism
MetaCyc pathways: guanine and guanosine salvage III; purine deoxyribonucleosides salvage; pyrimidine deoxyribonucleosides salvage; pyrimidine deoxyribonucleotide phosphorylation; pyrimidine deoxyribonucleotides biosynthesis from CTP; pyrimidine deoxyribonucleotides de novo biosynthesis I; pyrimidine deoxyribonucleotides de novo biosynthesis II; pyrimidine deoxyribonucleotides de novo biosynthesis III; pyrimidine deoxyribonucleotides de novo biosynthesis IV; pyrimidine ribonucleosides salvage I; superpathway of pyrimidine deoxyribonucleotides de novo biosynthesis (E. coli); thiamine diphosphate biosynthesis I (E. coli); thiamine diphosphate biosynthesis II (Bacillus); thiamine diphosphate salvage I; thiamine diphosphate salvage II

Protein in Homo sapiens: studied in [Sherley 1988, Cheng 1978, Bone 1986, Kit 1985, Gan 1983, Ellims 1981, Ellims 1980, Lee 1976, Kit 1973, Taylor 1972, Zhang 2001, Berenstein 2000, Barroso 2005, Frederiksen 2004, Votava 2007, Zhu 2006, Perez-Perez 2008, Leyton 2008, Balzarini 2009, Agarwal 2013, Chen 2010, Van Poecke 2010, Sun 2010b, Van Poecke 2011, Szantho 2014]; TK2 (O00142) [Wang 2003, Wang 1999, Barroso 2003]; enzyme contains a Val at position 106 [Li 2004]; TK1 (P04183) [Birringer 2005, Welin 2004, Sandrini 2006, Lin 2010, Skovgaard 2012, Mutahir 2013, Jagarlamudi 2015, Zhang 2015, Okamura 2019, Cabel 2020, Sun 2020, Larsson 2020]; TK2 (O00142), TK1 (P04183) [Perez-Perez 2005]
Reaction and mechanism in Homo sapiens: ATP + thymidine = ADP + dTMP (molecular docking of substrates and inhibitors, active site structure modeling) [Barroso 2003]; ATP + thymidine = ADP + dTMP (active site structure, E98 is involved in catalysis) [Birringer 2005]; ATP + thymidine = ADP + dTMP (substrate binding and active site structure) [Welin 2004]
Natural substrates and products in Homo sapiens: ATP + thymidine -> ? (involved in DNA replication) [Sherley 1988]; ATP + 2'-deoxythymidine -> ADP + 2'-deoxythymidine 5'-phosphate [Li 2004, Birringer 2005]; ATP + thymidine -> ADP + thymidine 5'-phosphate [Li 2004, Frederiksen 2004]; the enzyme is tightly regulated in the cell cycle by multiple mechanism, e.g. by phosphorylation at Ser13 in mitotic-arrested cells, regulation model [Li 2004]; ATP + 2'-deoxycytidine => ADP + 2'-deoxycytidine 5'-phosphate [Barroso 2003, Barroso 2005]; ATP + 2'-deoxythymidine => ADP + 2'-deoxythymidine 5'-phosphate [Barroso 2003, Barroso 2005, Welin 2004]; ATP + 2'-deoxyuridine => ADP + 2'-deoxyuridine 5'-phosphate [Barroso 2003]; ATP + 2'-deoxyuridine -> ADP + 2'-deoxyuridine 5'-phosphate [Welin 2004]; the cell-cycle-regulated enzyme is important in nucleotide metabolism and an activator of antiviral and anticancer drugs [Welin 2004]
Substrates and products in Homo sapiens: ATP + thymidine -> ADP + dTMP [Sherley 1988, Bone 1986, Kit 1985, Ellims 1980, Lee 1976, Barroso 2005, Skovgaard 2012, Mutahir 2013, Chen 2010, Van Poecke 2010, Sun 2010b, Van Poecke 2011]; ATP + 2'-deoxycytidine -> ADP + 2'-deoxycytidine 5'-phosphate [Cheng 1978, Ellims 1981, Wang 2003, Wang 1999]; ATP + 5-bromo-2'-deoxyuridine -> ADP + 5-bromo-2'-deoxyuridine 5'-phosphate [Cheng 1978, Gan 1983]; ATP + 5-iodo-2'-deoxyuridine -> ADP + 5-iodo-2'-deoxyuridine 5'-phosphate [Cheng 1978, Gan 1983]; ATP + thymidine -> ADP + dTMP (ATP can be substituted by dATP) [Cheng 1978, Taylor 1972]; ATP + 5-diaza-2'-deoxyuridine -> ADP + 5-diaza-2'-deoxyuridine 5'-phosphate [Gan 1983]; ATP + thymidine -> ADP + dTMP (ATP can be substituted by GTP) [Gan 1983]; ATP + thymidine -> ADP + dTMP (ATP can be substituted by dGTP) [Gan 1983, Kit 1973]; ATP + thymidine -> ADP + dTMP (ATP can be substituted by dCTP) [Gan 1983]; ATP + thymidine -> ADP + dTMP (ATP can be substituted by UTP) [Ellims 1981]; CTP + thymidine -> CDP + thymidine 5'-phosphate [Ellims 1981]; GTP + thymidine -> GDP + thymidine 5'-phosphate [Ellims 1981]; UTP + thymidine -> UDP + dTMP [Ellims 1981]; ATP + arabinosyl cytosine -> ? [Wang 1999]; ATP + difluorodeoxycytidine -> ? [Wang 1999]; ATP + difluorodeoxyuridine -> ? [Wang 1999]; ATP + thymidine -> ADP + dTMP (ATP can be substituted by CTP) [Wang 1999]; ATP + 2'-deoxycytidine => ADP + 2'-deoxycytidine 5'-phosphate (induction of conformational changes upon ligand binding, overview) [Barroso 2005]; ATP + 2'-deoxythymidine => ADP + 2'-deoxythymidine 5'-phosphate (induction of conformational changes upon ligand binding, overview) [Barroso 2005]; ligand-induced conformational changes in dimeric and tetrameric forms of the enzyme alter the catalytic activity [Barroso 2005]; ATP + thymidine -> ADP + thymidine 5'-phosphate (enzyme contains the putative thymidine-binding motif FQRK) [Frederiksen 2004]; Val106 has effects on structure-function relation of the enzyme [Frederiksen 2004]; narrow substrate specificity [Birringer 2005]; ATP + 1-(beta-D-arabinofuranosyl)thymine -> ADP + 1-(beta-D-arabinofuranosyl)thymine 5'-phosphate [Perez-Perez 2005]; ATP + 2'-deoxythymidine -> ADP + 2'-deoxythymidine 5'-phosphate [Perez-Perez 2005]; ATP + methylthymidine -> ADP + methylthymidine 5'-phosphate [Zhu 2006]; ATP + [methyl-3H]thymidine -> ADP + [methyl-3H]thymidine 5'-phosphate [Perez-Perez 2008]; ATP + thymidine -> ADP + thymidine 5'-phosphate [Leyton 2008, Balzarini 2009]
Substrates and products in Homo sapiens: ATP + 3'-(4-(2-phenylethyl)-1,2,3-triazole-1-yl)-3'-deoxythymidine -> ADP + 3'-(4-(2-phenylethyl)-1,2,3-triazole-1-yl)-3'-deoxythymidine 5'-phosphate (2.4% activity compared to thymidine) [Lin 2010]; ATP + 3'-(4-(2-pyridine)-1,2,3-triazole-1-yl)-3'-deoxythymidine -> ADP + 3'-(4-(2-pyridine)-1,2,3-triazole-1-yl)-3'-deoxythymidine 5'-phosphate (3.1% activity compared to thymidine) [Lin 2010]; ATP + 3'-(4-(3-chloropropyl)-1,2,3-triazol-1-yl)-3'-deoxythymidine -> ADP + 3'-(4-(3-chloropropyl)-1,2,3-triazol-1-yl)-3'-deoxythymidine 5'-phosphate (2.7% activity compared to thymidine) [Lin 2010]; ATP + 3'-(4-(4-fluorophenyl)-1,2,3-triazole-1-yl)-3'-deoxythymidine -> ADP + 3'-(4-(4-fluorophenyl)-1,2,3-triazole-1-yl)-3'-deoxythymidine 5'-phosphate (2.6% activity compared to thymidine) [Lin 2010]; ATP + 3'-(4-benzyl-1,2,3-triazol-1-yl)-3'-deoxythymidine -> ADP + 3'-(4-benzyl-1,2,3-triazol-1-yl)-3'-deoxythymidine 5'-phosphate (4.8% activity compared to thymidine) [Lin 2010]; ATP + 3'-(4-pentyl-1,2,3-triazol-1-yl)-3'-deoxythymidine -> ADP + 3'-(4-pentyl-1,2,3-triazol-1-yl)-3'-deoxythymidine 5'-phosphate (2.9% activity compared to thymidine) [Lin 2010]; ATP + 3'-(4-phenyl-1,2,3-triazol-1-yl)-3'-deoxythymidine -> ADP + 3'-(4-phenyl-1,2,3-triazol-1-yl)-3'-deoxythymidine 5'-phosphate (2.1% activity compared to thymidine) [Lin 2010]; ATP + 3'-(4-propyl-1,2,3-triazol-1-yl)-3'-deoxythymidine -> ADP + 3'-(4-propyl-1,2,3-triazol-1-yl)-3'-deoxythymidine 5'-phosphate (1.9% activity compared to thymidine) [Lin 2010]; ATP + 3'-(4-tert-butyl-1,2,3-triazol-1-yl)-3'-deoxythymidine -> ADP + 3'-(4-tert-butyl-1,2,3-triazol-1-yl)-3'-deoxythymidine 5'-phosphate (2.2% activity compared to thymidine) [Lin 2010]; ATP + 3'-azido-3'-deoxythymidine -> ADP + 3'-azido-3'-deoxythymidine 5'-phosphate (47.3% activity compared to thymidine) [Lin 2010]; ATP + thymidine -> ADP + dTMP (100% activity) [Lin 2010, Agarwal 2013]; ATP + 3-(benzylcarbamimidoyl)thymidine -> ADP + 3-(benzylcarbamimidoyl)thymidine 5'-phosphate (14.9% activity compared to thymidine) [Agarwal 2013]; ATP + 3-(butylcarbamimidoyl)thymidine -> ADP + 3-(butylcarbamimidoyl)thymidine 5'-phosphate (1.2% activity compared to thymidine) [Agarwal 2013]; ATP + 3-(phenylcarbamimidoyl)thymidine -> ADP + 3-(phenylcarbamimidoyl)thymidine 5'-phosphate (1.9% activity compared to thymidine) [Agarwal 2013]; ATP + 3-(tetrazol-5-ylmethyl)thymidine -> ADP + 3-(tetrazol-5-ylmethyl)thymidine 5'-phosphate (39.5% activity compared to thymidine) [Agarwal 2013]
Substrates and products in Homo sapiens: ATP + 3-[1(2)-closo-1,7-carboranylbutyltetrazol-5-ylmethyl]thymidine -> ADP + 3-[1(2)-closo-1,7-carboranylbutyltetrazol-5-ylmethyl]thymidine 5'-phosphate (63.7% activity compared to thymidine) [Agarwal 2013]; ATP + 3-[1(2)-closo-1,7-carboranylbutyltetrazol-5-yl]thymidine -> ADP + 3-[1(2)-closo-1,7-carboranylbutyltetrazol-5-yl]thymidine 5'-phosphate (42.5% activity compared to thymidine) [Agarwal 2013]; ATP + 3-[1(2)-closo-1,7-carboranylethyltetrazol-5-ylmethyl]thymidine -> ADP + 3-[1(2)-closo-1,7-carboranylethyltetrazol-5-ylmethyl]thymidine 5'-phosphate (52.4% activity compared to thymidine) [Agarwal 2013]; ATP + 3-[1(2)-closo-1,7-carboranylethyltetrazol-5-yl]thymidine -> ADP + 3-[1(2)-closo-1,7-carboranylethyltetrazol-5-yl]thymidine 5'-phosphate (55.6% activity compared to thymidine) [Agarwal 2013]; ATP + 3-[1(2)-closo-1,7-carboranylpropyltetrazol-5-ylmethyl]thymidine -> ADP + 3-[1(2)-closo-1,7-carboranylpropyltetrazol-5-ylmethyl]thymidine 5'-phosphate (58.2% activity compared to thymidine) [Agarwal 2013]; ATP + 3-[1(2)-closo-1,7-carboranylpropyltetrazol-5-yl]thymidine -> ADP + 3-[1(2)-closo-1,7-carboranylpropyltetrazol-5-yl]thymidine 5'-phosphate (42.9% activity compared to thymidine) [Agarwal 2013]; ATP + 3-[1(2)-propyltetrazol-5-ylmethyl]thymidine -> ADP + 3-[1(2)-propyltetrazol-5-ylmethyl]thymidine 5'-phosphate (55.7% activity compared to thymidine) [Agarwal 2013]; ATP + 3-[1(2)-propyltetrazol-5-yl]thymidine -> ADP + 3-[1(2)-propyltetrazol-5-yl]thymidine 5'-phosphate (57.6% activity compared to thymidine) [Agarwal 2013]; ATP + 3-[2-(closo-1,7-carboranyl)ethylcarbamimidoyl]thymidine -> ADP + 3-[2-(closo-1,7-carboranyl)ethylcarbamimidoyl]thymidine 5'-phosphate (16.3% activity compared to thymidine) [Agarwal 2013]; ATP + 3-[2-imino-2-(benzylamino)ethyl]thymidine -> ADP + 3-[2-imino-2-(benzylamino)ethyl]thymidine 5'-phosphate (16.8% activity compared to thymidine) [Agarwal 2013]; ATP + 3-[2-imino-2-(butylamino)ethyl]thymidine -> ADP + 3-[2-imino-2-(butylamino)ethyl]thymidine 5'-phosphate (2.3% activity compared to thymidine) [Agarwal 2013]; ATP + 3-[2-imino-2-(phenylamino)ethyl]thymidine -> ADP + 3-[2-imino-2-(phenylamino)ethyl]thymidine 5'-phosphate (11.3% activity compared to thymidine) [Agarwal 2013]; ATP + 3-[2-imino-2-(propylamino)ethyl]thymidine -> ADP + 3-[2-imino-2-(propylamino)ethyl]thymidine 5'-phosphate (1.9% activity compared to thymidine) [Agarwal 2013]; ATP + 3-[2-imino-2-[2-(closo-1,7-carboranyl)ethylamino]ethyl]thymidine -> ADP + 3-[2-imino-2-[2-(closo-1,7-carboranyl)ethylamino]ethyl]thymidine 5'-phosphate (3.0% activity compared to thymidine) [Agarwal 2013]
Substrates and products in Homo sapiens: ATP + 3-[2-imino-2-[2-(closo-1,7-carboranyl)propylamino]ethyl]thymidine -> ADP + 3-[2-imino-2-[2-(closo-1,7-carboranyl)propylamino]ethyl]thymidine 5'-phosphate (5.6% activity compared to thymidine) [Agarwal 2013]; ATP + 3-[3-(closo-1,7-carboranyl)propylcarbamimidoyl]thymidine -> ADP + 3-[3-(closo-1,7-carboranyl)propylcarbamimidoyl]thymidine 5'-phosphate (15.5% activity compared to thymidine) [Agarwal 2013]; ATP + 3-[4-(closo-1,7-carboranyl)butylcarbamimidoyl]thymidine -> ADP + 3-[4-(closo-1,7-carboranyl)butylcarbamimidoyl]thymidine 5'-phosphate (27.3% activity compared to thymidine) [Agarwal 2013]; no activity with 3-(propylcarbamimidoyl)thymidine and 3-(tetrazol-5-yl)thymidine [Agarwal 2013]; ATP + 3'-azido-3'-deoxythymidine -> ADP + 3'-azido-3'-deoxythymidine 5'-phosphate [Skovgaard 2012]; ATP + deoxycytidine -> ADP + dCMP [Sun 2010b]
Cofactors in Homo sapiens: ATP (binding of ATP induces enzyme tetramerization) [Li 2004]; ATP [Barroso 2003, Birringer 2005, Welin 2004, Leyton 2008, Balzarini 2009]; MgATP2- [Barroso 2005]; ATP (binding of ATP induces reversible transition from a dimer with low catalytic activiy to a tetramer with high catalytic activity) [Frederiksen 2004]
Metals and ions in Homo sapiens: Ca2+ (can partially substitute for Mg2+) [Cheng 1978, Gan 1983, Lee 1976]; Cu2+ (can partially substitute for Mg2+) [Cheng 1978, Lee 1976]; Fe2+ (can partially substitute for Mg2+) [Cheng 1978, Lee 1976]; Mg2+ [Cheng 1978, Gan 1983, Ellims 1981, Lee 1976, Kit 1973, Li 2004, Barroso 2003, Barroso 2005, Frederiksen 2004, Birringer 2005, Welin 2004]; Mn2+ (can partially substitute for Mg2+) [Cheng 1978, Gan 1983, Ellims 1981, Lee 1976]; Zn2+ (can partially substitute for Mg2+) [Cheng 1978, Lee 1976]; Zn2+ (Cys residues C153, C156, C185, and C188 are involved in binding) [Birringer 2005]; Zn2+ (at a molar ratio of 0.56, connects beta-structures at the root of a ribbon that forms a stem which widens to a lasso-loop) [Welin 2004]
Activators (+) in Homo sapiens: ATP (binding of ATP induces enzyme tetramerization, which leads to activation of the enzyme, the dimeric enzyme form is probably less active, 50-100% activation at up to 5 mM) [Li 2004]; 3'-azido-3'-deoxythymidine (stimulates deoxycytidine phosphorylation catalyzed by thymidine kinase 2) [Sun 2010b]; 3'-deoxy-3'-fluorothymidine (stimulates deoxycytidine phosphorylation catalyzed by thymidine kinase 2) [Sun 2010b]
Inhibitors (-) in Homo sapiens: dCTP (mitochondrial enzyme) [Cheng 1978]; dTTP [Cheng 1978, Kit 1973, Taylor 1972, Wang 2003]; bisubstrate analogs with adenosine and thymidine joined at their 5' positions by polyphorphoryl linkages of varying lengths can serve as inhibitors [Bone 1986]; P1-(Adenosine-5')-P3-(thymidine-5')-triphosphate [Bone 1986]; P1-(adenosine-5')-P4-(thymidine-5')-tetraphosphate [Bone 1986]; P1-(Adenosine-5')-P5-(thymidine-5')-pentaphosphate [Bone 1986]; P1-(Adenosine-5')-P6-(thymidine-5')-hexaphosphate [Bone 1986]; ADP [Ellims 1981]; overview: purine nucleotides, pyrimidine nucleotides [Ellims 1981]; TMP [Ellims 1981]; TTP [Ellims 1981]; no inhibition: AMP, CMP, GMP, putrescine, spermine, spermidine [Lee 1976]; dCTP (30-45% inhibition of mitochondrial enzyme at 0.6 or 1 mM, no inhibition of cytosolic enzyme) [Kit 1973]; 5'-derivatives of thymidine [Kit 1973]; dCTP (80% inhibition of adult enzyme at 1 mM, almost no inhibition of fetal enzyme) [Taylor 1972]; dTMP [Taylor 1972]; dCTP [Wang 2003]; deoxcytidine [Wang 2003]; thymidine [Wang 2003]; deoxcytidine (poor inhibitor) [Wang 1999]; thymidine (inhibition of deoxycytidine kinase activity) [Wang 1999]; dTTP (competitive feedback inhibition) [Li 2004]; dATP (strong feedback inhibition, tight binding at the active site in stoichiometric amount) [Barroso 2005]; dCTP (strong feedback inhibition, tight binding at the active site in stoichiometric amount) [Barroso 2005]; dTTP (strong feedback inhibition, tight binding at the active site in stoichiometric amount) [Barroso 2005]; inhibition potency of dNTPs in descending order: dTTP, dCTP, dATP, inhibitor binding structurally stabilizes the enzyme, induction of conformational changes upon ligand binding, overview [Barroso 2005]; dTTP (feedback inhibitor, binds tightly to the enzyme at the active site) [Birringer 2005]; dTTP (competitive feedback inhibition, binding structure analysis) [Welin 2004]; (2Z)-4-(5-methyl-2,4-dioxo-3,4-dihydropyrimidin-1(2H)-yl)but-2-en-1-yl 3,3-dimethylbutanoate (IC50: 0.028 mM) [Perez-Perez 2005]; (2Z)-4-(5-methyl-2,4-dioxo-3,4-dihydropyrimidin-1(2H)-yl)but-2-en-1-yl benzoate (IC50: 0.03 mM) [Perez-Perez 2005]; (2Z)-4-(5-methyl-2,4-dioxo-3,4-dihydropyrimidin-1(2H)-yl)but-2-en-1-yl diphenylacetate (IC50: 0.0046 mM) [Perez-Perez 2005]; (2Z)-4-(5-methyl-2,4-dioxo-3,4-dihydropyrimidin-1(2H)-yl)but-2-en-1-yl dodecanoate (IC50: 0.019 mM) [Perez-Perez 2005]; (2Z)-4-(5-methyl-2,4-dioxo-3,4-dihydropyrimidin-1(2H)-yl)but-2-en-1-yl heptanoate (IC50: 0.011 mM) [Perez-Perez 2005]
Inhibitors (-) in Homo sapiens: (2Z)-4-(5-methyl-2,4-dioxo-3,4-dihydropyrimidin-1(2H)-yl)but-2-en-1-yl pivalate (IC50: 0.04 mM) [Perez-Perez 2005]; (4E)-N-(diphenylmethyl)-6-(5-methyl-2,4-dioxo-3,4-dihydropyrimidin-1(2H)-yl)hex-4-enamide (IC50: 0.265 mM) [Perez-Perez 2005]; (4E)-N-[cyano(phenyl)methyl]-6-(5-methyl-2,4-dioxo-3,4-dihydropyrimidin-1(2H)-yl)hex-4-enamide (IC50: 0.371 mM) [Perez-Perez 2005]; 1-[(2Z)-4-(4-benzylpiperazin-1-yl)but-2-en-1-yl]-5-methylpyrimidine-2,4(1H,3H)-dione (IC50: 0.18 mM) [Perez-Perez 2005]; 1-[(2Z)-4-(benzylamino)but-2-en-1-yl]-5-methylpyrimidine-2,4(1H,3H)-dione (IC50: 0.057 mM) [Perez-Perez 2005]; 1-[(2Z)-4-(benzyloxy)but-2-en-1-yl]-5-methylpyrimidine-2,4(1H,3H)-dione (IC50: 0.022 mM) [Perez-Perez 2005]; 1-[(2Z)-4-(dibenzylamino)but-2-en-1-yl]-5-methylpyrimidine-2,4(1H,3H)-dione (IC50: 0.0035 mM; IC50: above 0.5 mM) [Perez-Perez 2005]; 1-[(2Z)-4-(trityloxy)but-2-en-1-yl]-5,6-dihydrothymine (IC50: 0.01 mM) [Perez-Perez 2005]; 1-[(2Z)-4-hydroxybut-2-en-1-yl]-5-methylpyrimidine-2,4(1H,3H)-dione (IC50: 0.173 mM) [Perez-Perez 2005]; 1-[2,3-dihydroxy-4-(trityloxy)butyl]-5-methylpyrimidine-2,4(1H,3H)-dione (IC50: 0.017 mM) [Perez-Perez 2005]; 1-[3-hydroxy-4-(trityloxy)butyl]-5-methylpyrimidine-2,4(1H,3H)-dione (IC50: 0.0036 mM) [Perez-Perez 2005]; 2-(4-chlorophenyl)-N-[(2Z)-4-(5-methyl-2,4-dioxo-3,4-dihydropyrimidin-1(2H)-yl)but-2-en-1-yl]acetamide (IC50: 0.023 mM) [Perez-Perez 2005]; 2-biphenyl-4-yl-N-[(2Z)-4-(5-methyl-2,4-dioxo-3,4-dihydropyrimidin-1(2H)-yl)but-2-en-1-yl]acetamide (IC50: 0.0041 mM) [Perez-Perez 2005]; 3'-O-ethyl-2'-deoxyuridine [Perez-Perez 2005]; 3'-O-methyl-2'-deoxyuridine [Perez-Perez 2005]; 3'-spiro-(4''-amino-1'',2''-oxathiole-2'',2''-dioxide)-5-methyluridine (inhibits phosphorylation of 2'-deoxythymidine, IC50: 0.0046 mM) [Perez-Perez 2005]; 4-(5-methyl-2,4-dioxo-3,4-dihydropyrimidin-1(2H)-yl)-N-tritylbutanamide (IC50: 0.44 mM) [Perez-Perez 2005]; 4-(5-methyl-2,4-dioxo-3,4-dihydropyrimidin-1(2H)-yl)-N-[2-oxo-2-(tritylamino)ethyl]butanamide (IC50: 0.194 mM) [Perez-Perez 2005]; 5'-O-(4,4'-dimethoxytrityl)thymidine (IC50: 0.468 mM) [Perez-Perez 2005]; 5-(E)-(2-bromovinyl)-1-[(2Z)-4-(trityloxy)but-2-en-1-yl]-uracil (IC50: 0.0013 mM; IC50: 0.1 mM) [Perez-Perez 2005]; 5-(E)-(2-bromovinyl)uridine (inhibits phosphorylation of 2'-deoxythymidine) [Perez-Perez 2005]; 5-ethyl-1-[(2Z)-4-(trityloxy)but-2-en-1-yl]-uracil (IC50: 0.02 mM) [Perez-Perez 2005]; 5-iodo-1-[(2Z)-4-(trityloxy)but-2-en-1-yl]-uracil (IC50: 0.0046 mM) [Perez-Perez 2005]
Inhibitors (-) in Homo sapiens: 5-methyl-1-[(2E)-4-(trityloxy)but-2-en-1-yl]pyrimidine-2,4(1H,3H)-dione (IC50: 0.025 mM) [Perez-Perez 2005]; 5-methyl-1-[(2Z)-4-(4-methylpiperazin-1-yl)but-2-en-1-yl]pyrimidine-2,4(1H,3H)-dione (IC50: 0.491 mM) [Perez-Perez 2005]; 5-methyl-1-[(2Z)-4-(tritylamino)but-2-en-1-yl]pyrimidine-2,4(1H,3H)-dione (IC50: 0.0023 mM; IC50: above 0.5 mM) [Perez-Perez 2005]; 5-methyl-1-[(2Z)-4-(trityloxy)but-2-en-1-yl]-cytosine (IC50: 0.484 mM) [Perez-Perez 2005]; 5-methyl-1-[(2Z)-4-(trityloxy)but-2-en-1-yl]pyrimidine-2,4(1H,3H)-dione (IC50: 0.0015 mM; IC50: above 0.1 mM) [Perez-Perez 2005]; 5-methyl-1-[4-(trityloxy)but-2-yn-1-yl]pyrimidine-2,4(1H,3H)-dione (IC50: 0.404 mM) [Perez-Perez 2005]; 5-methyl-1-[4-(trityloxy)butyl]pyrimidine-2,4(1H,3H)-dione (IC50: 0.0033 mM) [Perez-Perez 2005]; 5-[(E)-2-bromoethenyl]-2'-O-decanoyluridine (competitive with respect to 2'-deoxythymidine, IC50: 0.0012 mm) [Perez-Perez 2005]; 5-[(E)-2-bromoethenyl]-2'-O-octanoyluridine (IC50: 0.006 mM) [Perez-Perez 2005]; 6-(5-methyl-2,4-dioxo-3,4-dihydropyrimidin-1(2H)-yl)-N-tritylhexanamide (IC50: 0.019 mM) [Perez-Perez 2005]; 9-[(2Z)-4-(trityloxy)but-2-en-1-yl]-guanine (IC50: above 0.5 mM) [Perez-Perez 2005]; N-(2-cyanoethyl)-4-(5-methyl-2,4-dioxo-3,4-dihydropyrimidin-1(2H)-yl)butanamide (IC50: 0.46 mM) [Perez-Perez 2005]; N-(2-cyanoethyl)-6-(5-methyl-2,4-dioxo-3,4-dihydropyrimidin-1(2H)-yl)hexanamide (IC50: 0.353 mM) [Perez-Perez 2005]; N-(2-[[cyano(phenyl)methyl]amino]-2-oxoethyl)-4-(5-methyl-2,4-dioxo-3,4-dihydropyrimidin-1(2H)-yl)butanamide (IC50: 0.318 mM) [Perez-Perez 2005]; N-(cyanomethyl)-6-(5-methyl-2,4-dioxo-3,4-dihydropyrimidin-1(2H)-yl)hexanamide (IC50: 0.268 mM) [Perez-Perez 2005]; N-(diphenylmethyl)-4-(5-methyl-2,4-dioxo-3,4-dihydropyrimidin-1(2H)-yl)butanamide (IC50: 0.238 mM) [Perez-Perez 2005]; N-(diphenylmethyl)-6-(5-methyl-2,4-dioxo-3,4-dihydropyrimidin-1(2H)-yl)hexanamide (IC50: 0.038 mM) [Perez-Perez 2005]; N-[(2Z)-4-(5-methyl-2,4-dioxo-3,4-dihydropyrimidin-1(2H)-yl)but-2-en-1-yl]-2,2-diphenylacetamide (IC50: 0.027 mM) [Perez-Perez 2005]; N-[(2Z)-4-(5-methyl-2,4-dioxo-3,4-dihydropyrimidin-1(2H)-yl)but-2-en-1-yl]-3-(trifluoromethyl)benzamide (IC50: 0.028 mM) [Perez-Perez 2005]; N-[(2Z)-4-(5-methyl-2,4-dioxo-3,4-dihydropyrimidin-1(2H)-yl)but-2-en-1-yl]-9H-xanthene-9-carboxamide (IC50: 0.033 mM) [Perez-Perez 2005]; N-[2-[(diphenylmethyl)amino]-2-oxoethyl]-4-(5-methyl-2,4-dioxo-3,4-dihydropyrimidin-1(2H)-yl)butanamide (IC50: 0.287 mM) [Perez-Perez 2005]
Inhibitors (-) in Homo sapiens: N-[cyano(phenyl)methyl]-4-(5-methyl-2,4-dioxo-3,4-dihydropyrimidin-1(2H)-yl)butanamide (IC50: 0.208 mM) [Perez-Perez 2005]; N-[cyano(phenyl)methyl]-6-(5-methyl-2,4-dioxo-3,4-dihydropyrimidin-1(2H)-yl)hexanamide (IC50: 0.075 mM) [Perez-Perez 2005]; N3-methyl-1-[(2Z)-4-(trityloxy)but-2-en-1-yl]-thymine (IC50: above 0.5 mM) [Perez-Perez 2005]; (E)-5-(2-bromovinyl)-1-beta-D-(arabinofuranosyl)uracil [Perez-Perez 2008]; 1-beta-D-(arabinofuranosyl)thymine [Perez-Perez 2008]; 1-(3,4-dichlorobenzyl)-3-[[(2R,3S,5S)-3-hydroxy-5-(5-methyl-2,4-dioxo-3,4-dihydropyrimidin-1(2H)-yl)tetrahydrofuran-2-yl]methyl]thiourea [Balzarini 2009]; 1-(3,4-dichlorophenyl)-3-[[(2R,3S,5S)-3-hydroxy-5-(5-methyl-2,4-dioxo-3,4-dihydropyrimidin-1(2H)-yl)tetrahydrofuran-2-yl]methyl]thiourea [Balzarini 2009]; 1-benzyl-3-[[(2R,3S,5S)-3-hydroxy-5-(5-methyl-2,4-dioxo-3,4-dihydropyrimidin-1(2H)-yl)tetrahydrofuran-2-yl]methyl]thiourea [Balzarini 2009]; 1-[4-chloro-3-(trifluoromethyl)phenyl]-3-[(2S,5R)-2-(hydroxymethyl)-5-(5-methyl-2,4-dioxo-3,4-dihydropyrimidin-1(2H)-yl)tetrahydrofuran-3-yl]thiourea [Balzarini 2009]; 1-[4-chloro-3-(trifluoromethyl)phenyl]-3-[(2S,5R)-2-(hydroxymethyl)-5-(5-methyl-2,4-dioxo-3,4-dihydropyrimidin-1(2H)-yl)tetrahydrofuran-3-yl]urea [Balzarini 2009]; 1-[4-chloro-3-(trifluoromethyl)phenyl]-3-[[(2R,3S,5S)-3-hydroxy-5-(5-methyl-2,4-dioxo-3,4-dihydropyrimidin-1(2H)-yl)tetrahydrofuran-2-yl]methyl]thiourea [Balzarini 2009]; 1-[[(2R,3S,5S)-3-hydroxy-5-(5-methyl-2,4-dioxo-3,4-dihydropyrimidin-1(2H)-yl)tetrahydrofuran-2-yl]methyl]-3-phenylthiourea [Balzarini 2009]; 3'-([[(4-chlorophenyl)carbamothioyl]amino]methyl)-3'-deoxythymidine [Balzarini 2009]; 3'-deoxy-3'-([[(3,4-dichlorophenyl)carbamothioyl]amino]methyl)thymidine [Balzarini 2009]; 3'-deoxy-3'-([[(4-methoxyphenyl)carbamothioyl]amino]methyl)thymidine [Balzarini 2009]; 3'-deoxy-3'-([[(4-methylphenyl)carbamothioyl]amino]methyl)thymidine [Balzarini 2009]; 3'-[([[4-(benzyloxy)phenyl]carbamothioyl]amino)methyl]-3'-deoxythymidine [Balzarini 2009]; 3'-[([[4-chloro-3-(trifluoromethyl)phenyl]carbamothioyl]amino)methyl]-3'-deoxythymidine [Balzarini 2009]; 5'-deoxy-5'-[(tricyclo[3.3.1.13,7]dec-1-ylcarbamothioyl)amino]thymidine [Balzarini 2009]; 5'-deoxy-5'-[[(diphenylmethyl)carbamothioyl]amino]thymidine [Balzarini 2009]; 3'-(4-(2-phenyl-ethyl)-1,2,3-triazole-1-yl)-3'-deoxythymidine [Lin 2010]; 3'-(4-(2-pyridine)-1,2,3-triazole-1-yl)-3'-deoxythymidine [Lin 2010]; 3'-(4-(3-chloro-propyl)-1,2,3-triazol-1-yl)-3'-deoxythymidine [Lin 2010]
Inhibitors (-) in Homo sapiens: 3'-(4-(4-fluorophenyl)-1,2,3-triazole-1-yl)-3'-deoxythymidine [Lin 2010]; 3'-(4-benzyl-1,2,3-triazol-1-yl)-3'-deoxythymidine [Lin 2010]; 3'-(4-pentyl-1,2,3-triazol-1-yl)-3'-deoxythymidine [Lin 2010]; 3'-(4-phenyl-1,2,3-triazol-1-yl)-3'-deoxythymidine [Lin 2010]; 3'-(4-propyl-1,2,3-triazol-1-yl)-3'-deoxythymidine [Lin 2010]; 3'-(4-tert-butyl-1,2,3-triazol-1-yl)-3'-deoxythymidine [Lin 2010]; 3'-azido-3'-deoxythymidine [Lin 2010]; 1-(3'-deoxy-5'-O-triphenylmethyl-beta-D-thymidin-3'-yl)-3-(4-chloro-3-(trifluoromethyl)-phenyl)-thiourea [Van Poecke 2010]; 1-[(Z)-4-(triphenylmethoxy)-2-butenyl]thymine [Van Poecke 2010]; 3'-(1,2,3-triazol-1-yl)-3'-deoxy-beta-D-thymidine [Van Poecke 2010]; 3'-(4-benzyl-1,2,3-triazol-1-yl)-3'-deoxy-beta-D-thymidine [Van Poecke 2010]; 3'-(4-butyl-1,2,3-triazol-1-yl)-3'-deoxy-beta-D-thymidine [Van Poecke 2010]; 3'-(4-chlorophenyl-1,2,3-triazol-1-yl)-3'-deoxy-beta-(E)-5-(2-bromovinyl)-2'-deoxyuridine [Van Poecke 2010]; 3'-(4-chlorophenyl-1,2,3-triazol-1-yl)-3'-deoxy-beta-D-thymidine [Van Poecke 2010]; 3'-(4-cyclopentylmethyl-1,2,3-triazol-1-yl)-3'-deoxy-beta-D-thymidine [Van Poecke 2010]; 3'-(5-(4-chlorophenyl)-1,2,3-triazol-1-yl)-3'-deoxy-beta-D-thymidine [Van Poecke 2010]; 3'-([[4-chloro-3-(trifluoromethyl)phenyl]carbamothioyl]amino)-2',3'-dideoxy-3,4-dihydrothymidine [Van Poecke 2010, Van Poecke 2011]; 3'-deoxy-3'-(4-(3,4-dichlorophenyl)-1,2,3-triazol-1-yl)-beta-D-thymidine [Van Poecke 2010]; 3'-deoxy-3'-(4-phenyl-1,2,3-triazol-1-yl)-beta-(E)-5-(2-bromovinyl)-2'-deoxyuridine [Van Poecke 2010]; 3'-deoxy-3'-(4-phenyl-1,2,3-triazol-1-yl)-beta-D-thymidine [Van Poecke 2010]; 3'-deoxy-3'-(4-pyridin-2-yl-1,2,3-triazol-1-yl)-beta-D-thymidine [Van Poecke 2010]; 3'-deoxy-3'-(5-phenyl-1,2,3-triazol-1-yl)-beta-D-thymidine [Van Poecke 2010]; 3'-hexanoylamino-3'-deoxythymidine (very potent inhibitor of thymidine kinase 2) [Van Poecke 2010]; 5-(E)-(2-bromovinyl)uridine [Van Poecke 2010]; 5-[(E)-2-bromoethenyl]-2'-O-octanoyluridine [Van Poecke 2010, Van Poecke 2011]; N-methyl-4-[{[8-(5-methyl-2,4-dioxo-3,4-dihydropyrimidin-1(2H)-yl)octyl]oxy}(diphenyl)methyl]benzamide [Van Poecke 2010]; 3'-azido-2',3'-dideoxy-3,4-dihydrothymidine (inhibits thymidine phosphorylation catalyzed by thymidine kinase 2) [Sun 2010b]; 3'-deoxy-3'-fluorothymidine (inhibits thymidine phosphorylation catalyzed by thymidine kinase 2) [Sun 2010b]; at physiological relevant concentration deoxycytidine phosphorylation is not inhibited by 3-azido-3'-deoxythmidine or 3'-fluorothymidine [Sun 2010b]

References:
[Sherley 1988] Sherley, J.L.; Kelly, T.J. Human cytosolic thymidine kinase. Purification and physical characterization of the enzyme from HeLa cells (1988), J. Biol. Chem., 263, 375-382.
[Cheng 1978] Cheng, Y.C. Thymidine kinase from blast cells of myelocytic leukemia (1978), Methods Enzymol., 51, 365-371.
[Bone 1986] Bone, R.; Cheng, Y.C.; Wolfenden, R. Inhibition of thymidine kinase by P1-(adenosine-5)-P5-(thymidine-5)-pentaphosphate (1986), J. Biol. Chem., 261, 5731-5735.
[Kit 1985] Kit, S. Thymidine kinase (1985), Microbiol. Sci., 2, 369-375.
[Gan 1983] Gan, T.E.; Brumley, J.L.; van der Weyden, M.B. Human thymidine kinase. Purification and properties of the cytosolic enzyme of placenta (1983), J. Biol. Chem., 258, 7000-7004.
[Ellims 1981] Ellims, P.H.; van der Weyden, M.B. Kinetic mechanism and inhibition of human liver thymidine kinase (1981), Biochim. Biophys. Acta, 660, 238-242.
[Ellims 1980] Ellims, P.H.; van der Weyden, M.B. Human liver thymidine kinase. Purification and some properties of the enzyme (1980), J. Biol. Chem., 255, 11290-11295.
[Lee 1976] Lee, L.S.; Cheng, Y.C. Human deoxythymidine kinase. I. Purification and general properties of the cytoplasmic and mitochondrial isozymes derived from blast cells of acute myelocytic leukemia (1976), J. Biol. Chem., 251, 2600-2604.
[Kit 1973] Kit, S.; Leung, W.C.; Trkula, D. Properties of mitochondrial thymidine kinases of parental and enzyme-deficient HeLa cells (1973), Arch. Biochem. Biophys., 158, 503-513.
[Taylor 1972] Taylor, A.T.; Stafford, M.A.; Jones, O.W. Properties of thymidine kinase partially purified from human fetal and adult tissue (1972), J. Biol. Chem., 247, 1930-1935.
[Wang 2003] Wang, L.; Saada, A.; Eriksson, S. Kinetic properties of mutant human thymidine kinase 2 suggest a mechanism for mitochondrial DNA depletion myopathy (2003), J. Biol. Chem., 278, 6963-6968.
[Zhang 2001] Zhang, F.; Shao, X.; Li, H.; Robison, J.G.; Murray, B.K.; O'Neill, K.L. A monoclonal antibody specific for human thymidine kinase 1 (2001), Hybridoma, 20, 25-34.
[Berenstein 2000] Berenstein, D.; Christensen, J.F.; Kristensen, T.; Hofbauer, R.; Munch-Petersen, B. Valine, not methionine, is amino acid 106 in human cytosolic thymidine kinase (TK1). Impact on oligomerization, stability, and kinetic properties (2000), J. Biol. Chem., 275, 32187-32192.
[Wang 1999] Wang, L.; Munch-Petersen, B.; Herrstrom Sjoberg, A.; Hellman, U.; Bergman, T.; Jornvall, H.; Eriksson, S. Human thymidine kinase 2: molecular cloning and characterisation of the enzyme activity with antiviral and cytostatic nucleoside substrates (1999), FEBS Lett., 443, 170-174.
[Li 2004] Li, C.L.; Lu, C.Y.; Ke, P.Y.; Chang, Z.F. Perturbation of ATP-induced tetramerization of human cytosolic thymidine kinase by substitution of serine-13 with aspartic acid at the mitotic phosphorylation site (2004), Biochem. Biophys. Res. Commun., 313, 587-593.
[Barroso 2003] Barroso, J.F.; Elholm, M.; Flatmark, T. Tight binding of deoxyribonucleotide triphosphates to human thymidine kinase 2 expressed in Escherichia coli. Purification and partial characterization of its dimeric and tetrameric forms (2003), Biochemistry, 42, 15158-15169.
[Barroso 2005] Barroso, J.F.; Carvalho, R.N.; Flatmark, T. Kinetic analysis and ligand-induced conformational changes in dimeric and tetrameric forms of human thymidine kinase 2 (2005), Biochemistry, 44, 4886-4896.
[Frederiksen 2004] Frederiksen, H.; Berenstein, D.; Munch-Petersen, B. Effect of valine 106 on structure-function relation of cytosolic human thymidine kinase. Kinetic properties and oligomerization pattern of nine substitution mutants of V106 (2004), Eur. J. Biochem., 271, 2248-2256.
[Birringer 2005] Birringer, M.S.; Claus, M.T.; Folkers, G.; Kloer, D.P.; Schulz, G.E.; Scapozza, L. Structure of a type II thymidine kinase with bound dTTP (2005), FEBS Lett., 579, 1376-1382.
[Welin 2004] Welin, M.; Kosinska, U.; Mikkelsen, N.E.; Carnrot, C.; Zhu, C.; Wang, L.; Eriksson, S.; Munch-Petersen, B.; Eklund, H. Structures of thymidine kinase 1 of human and mycoplasmic origin (2004), Proc. Natl. Acad. Sci. USA, 101, 17970-17975.
[Votava 2007] Votava, T.; Topolcan, O.; Holubec, L.; Cerna, Z.; Sasek, L.; Finek, J.; Kormunda, S. Changes of serum thymidine kinase in children with acute leukemia (2007), Anticancer Res., 27, 1925-1928.
[Perez-Perez 2005] Perez-Perez, M.J.; Hernandez, A.I.; Priego, E.M.; Rodriguez-Barrios, F.; Gago, F.; Camarasa, M.J.; Balzarini, J. Mitochondrial thymidine kinase inhibitors (2005), Curr. Top. Med. Chem., 5, 1205-1219.
[Sandrini 2006] Sandrini, M.P.; Clausen, A.R.; Munch-Petersen, B.; Piskur, J. Thymidine kinase diversity in bacteria (2006), Nucleosides Nucleotides Nucleic Acids, 25, 1153-1158.
[Zhu 2006] Zhu, C.; Harlow, L.S.; Berenstein, D.; Munch-Petersen, S.; Munch-Petersen, B. Effect of C-terminal of human cytosolic thymidine kinase (TK1) on in vitro stability and enzymatic properties (2006), Nucleosides Nucleotides Nucleic Acids, 25, 1185-1188.
[Perez-Perez 2008] Perez-Perez, M.J.; Priego, E.M.; Hernandez, A.I.; Familiar, O.; Camarasa, M.J.; Negri, A.; Gago, F.; Balzarini, J. Structure, physiological role, and specific inhibitors of human thymidine kinase 2 (TK2): present and future (2008), Med. Res. Rev., 28, 797-820.
[Leyton 2008] Leyton, J.; Smith, G.; Lees, M.; Perumal, M.; Nguyen, Q.D.; Aigbirhio, F.I.; Golovko, O.; He, Q.; Workman, P.; Aboagye, E.O. Noninvasive imaging of cell proliferation following mitogenic extracellular kinase inhibition by PD0325901 (2008), Mol. Cancer Ther., 7, 3112-3121.
[Balzarini 2009] Balzarini, J.; Van Daele, I.; Negri, A.; Solaroli, N.; Karlsson, A.; Liekens, S.; Gago, F.; Van Calenbergh, S. Human mitochondrial thymidine kinase is selectively inhibited by 3-thiourea derivatives of beta-thymidine: identification of residues crucial for both inhibition and catalytic activity (2009), Mol. Pharmacol., 75, 1127-1136.
[Lin 2010] Lin, J.; Roy, V.; Wang, L.; You, L.; Agrofoglio, L.A.; Deville-Bonne, D.; McBrayer, T.R.; Coats, S.J.; Schinazi, R.F.; Eriksson, S. 3-(1,2,3-Triazol-1-yl)-3-deoxythymidine analogs as substrates for human and Ureaplasma parvum thymidine kinase for structure-activity investigations (2010), Bioorg. Med. Chem., 18, 3261-3269.
[Agarwal 2013] Agarwal, H.K.; McElroy, C.A.; Sjuvarsson, E.; Eriksson, S.; Darby, M.V.; Tjarks, W. Synthesis of N3-substituted carboranyl thymidine bioconjugates and their evaluation as substrates of recombinant human thymidine kinase 1 (2013), Eur. J. Med. Chem., 60, 456-468.
[Skovgaard 2012] Skovgaard, T.; Uhlin, U.; Munch-Petersen, B. Comparative active-site mutation study of human and Caenorhabditis elegans thymidine kinase 1 (2012), FEBS J., 279, 1777-1787.
[Mutahir 2013] Mutahir, Z.; Clausen, A.R.; Andersson, K.M.; Wisen, S.M.; Munch-Petersen, B.; Piskur, J. Thymidine kinase 1 regulatory fine-tuning through tetramer formation (2013), FEBS J., 280, 1531-1541.
[Chen 2010] Chen, Y.L.; Eriksson, S.; Chang, Z.F. Regulation and functional contribution of thymidine kinase 1 in repair of DNA damage (2010), J. Biol. Chem., 285, 27327-27335.
[Van Poecke 2010] Van Poecke, S.; Negri, A.; Gago, F.; Van Daele, I.; Solaroli, N.; Karlsson, A.; Balzarini, J.; Van Calenbergh, S. 3-[4-Aryl-(1,2,3-triazol-1-yl)]-3-deoxythymidine analogues as potent and selective inhibitors of human mitochondrial thymidine kinase (2010), J. Med. Chem., 53, 2902-2912.
[Sun 2010b] Sun, R.; Eriksson, S.; Wang, L. Identification and characterization of mitochondrial factors modulating thymidine kinase 2 activity (2010), Nucleosides Nucleotides Nucleic Acids, 29, 382-385.
[Van Poecke 2011] Van Poecke, S.; Negri, A.; Janssens, J.; Solaroli, N.; Karlsson, A.; Gago, F.; Balzarini, J.; Van Calenbergh, S. Synthesis, modeling and evaluation of 3-(1-aryl-1H-tetrazol-5-ylamino)-substituted 3-deoxythymidine derivatives as potent and selective human mitochondrial thymidine kinase inhibitors (2011), Org. Biomol. Chem., 9, 892-901.
[Jagarlamudi 2015] Jagarlamudi, K.; Hansson, L.; Eriksson, S. Breast and prostate cancer patients differ significantly in their serum Thymidine kinase 1 (TK1) specific activities compared with those hematological malignancies and blood donors: Implications of using serum TK1 as a biomarker (2015), BMC Cancer, 15, 66.
[Szantho 2014] Szantho, E.; Bhattoa, H.P.; Csoban, M.; Antal-Szalmas, P.; Ujfalusi, A.; Kappelmayer, J.; Hevessy, Z. Serum thymidine kinase activity: analytical performance, age-related reference ranges and validation in chronic lymphocytic leukemia (2014), PLoS ONE, 9, e91647.
[Zhang 2015] Zhang, S.Y.; Lin, B.D.; Li, B.R. Evaluation of the diagnostic value of alpha-L-fucosidase, alpha-fetoprotein and thymidine kinase 1 with ROC and logistic regression for hepatocellular carcinoma (2015), FEBS open bio, 5, 240-244 .
[Okamura 2019] Okamura, S.; Osaki, T.; Nishimura, K.; Ohsaki, H.; Shintani, M.; Matsuoka, H.; Maeda, K.; Shiogama, K.; Itoh, T.; Kamoshida, S. Thymidine kinase-1/CD31 double immunostaining for identifying activated tumor vessels (2019), Biotech. Histochem., 94, 60-64 .
[Cabel 2020] Cabel, L.; Rosenblum, D.; Lerebours, F.; Brain, E.; Loirat, D.; Bergqvist, M.; Cottu, P.; Donnadieu, A.; Bethune, A.; Kiavue, N.; Rodrigues, M.; Pierga, J.; Tanguy, M.; Bidard, F. Plasma thymidine kinase 1 activity and outcome of ER+ HER2- metastatic breast cancer patients treated with palbociclib and endocrine therapy (2020), Breast Cancer Res., 22, 98 .
[Sun 2020] Sun, R.; Eriksson, S.; Wang, L. The expression and activity of thymidine kinase 1 and deoxycytidine kinase are modulated by hydrogen peroxide and nucleoside analogs (2020), Nucleosides Nucleotides Nucleic Acids, 39, 1347-1358 .
[Larsson 2020] Larsson, A.M.; Bendahl, P.O.; Aaltonen, K.; Jansson, S.; Forsare, C.; Bergqvist, M.; Jorgensen, C.L.T.; Ryden, L. Serial evaluation of serum thymidine kinase activity is prognostic in women with newly diagnosed metastatic breast cancer (2020), Sci. Rep., 10, 4484 .